EC 3.11.1.1, phosphonoacetaldehyde hydrolase (SABIO-RK enzyme)
Other names: 2-oxoethylphosphonate phosphonohydrolase; phosphonatase; 2-phosphonoacetylaldehyde phosphonohydrolase
Class: Hydrolases > Acting on carbon-phosphorus bonds > Acting on carbon-phosphorus bonds

Reactions measured:
- H2O + 2-Phosphonoacetaldehyde <-> Phosphate + Acetaldehyde